Pathway: Oxytocin signaling pathway
KEGG reference pathway map04921
Class: Organismal Systems > Endocrine system

Oxytocin (OT) is a nonapeptide synthesized by the magno-cellular neurons located in the supraoptic (SON) and paraventricular (PVN) nuclei of the hypothalamus. It exerts a wide variety of central and peripheral effects. However, its best-known and most well-established roles are stimulation of uterine contractions during parturition and milk release during lactation. Oxytocin also influences cardiovascular regulation and various social behaviors. The actions of OT are all mediated by one type of OT receptor (OTR). This is a transmembrane receptor belonging to the G-protein-coupled receptor superfamily. The main signaling pathway is the Gq/PLC/Ins3 pathway, but the MAPK and the RhoA/Rho kinase pathways are also activated, contributing to increased prostaglandin production and direct contractile effect on myometrial cells. In the cardiovascular system, OTR is associated with the ANP-cGMP and NO-cGMP pathways, which reduce the force and rate of contraction and increase vasodilatation.

Interactions and regulation
  MAP2K5 activates MAPK7 by phosphorylation.
  MAPK7 induces expression of PTGS2, MEF2C, JUN, CCND1, FOS and ELK1.
  OXT activates OXTR.
  OXTR activates GNAQ, GNAS, GNAI/GNAO and CACNA1C group (CACNA1C, CACNA1D, CACNA1F, CACNA1S, CACNB1, CACNB2, CACNB3, CACNB4, CACNA2D1, CACNA2D2, CACNA2D3, CACNA2D4, CACNG1, CACNG2, CACNG3, CACNG4, CACNG5, CACNG6, CACNG7, CACNG8).
  OXTR indirectly activates RHOA.
  GNAQ activates HRAS/KRAS/NRAS and PLCB.
  GNAQ inhibits KCNJ2 group (KCNJ2, KCNJ12_18, KCNJ4, KCNJ14).
  HRAS/KRAS/NRAS activates RAF1.
  RAF1 activates MAP2K1/MAP2K2 by phosphorylation.
  MAP2K1/MAP2K2 activates ERK by phosphorylation.
  ERK activates PLA2G4 by phosphorylation.
  ERK induces expression of PTGS2, MEF2C, JUN, CCND1, FOS and ELK1.
  PLA2G4 activates Arachidonate.
  PLCB activates Diacylglycerol and D-myo-Inositol 1,4,5-trisphosphate.
  D-myo-Inositol 1,4,5-trisphosphate activates ITPR1/ITPR2/ITPR3.
  Diacylglycerol activates PRKCA/PRKCB/PRKCG.
  PRKCA/PRKCB/PRKCG activates CD38 and EEF2K.
  PRKCA/PRKCB/PRKCG activates RAF1 by phosphorylation.
  CD38 activates Cyclic ADP-ribose.
  Cyclic ADP-ribose activates TRPM2 and RYR1/RYR2/RYR3.
  EEF2K inhibits EEF2 by phosphorylation.
  RHOA activates ROCK1/ROCK2.
  ROCK1/ROCK2 inhibits PPP1C group (PPP1C, PPP1R12A, PPP1R12B, PPP1R12C) by phosphorylation.
  PPP1C group activates MYL6/MYL9 by dephosphorylation.
  GNAI/GNAO activates KCNJ3 group (KCNJ3, KCNJ6, KCNJ9, KCNJ5).
  GNAI/GNAO inhibits ADCY1 group (ADCY1, ADCY2, ADCY3, ADCY4, ADCY5, ADCY6, ADCY7, ADCY8, ADCY9).
  GNAI/GNAO indirectly activates PLCB, PIK3CG/PIK3R5_6 and SRC.
  ADCY1 group activates 3',5'-Cyclic AMP.
  3',5'-Cyclic AMP activates PKA.
  PIK3CG/PIK3R5_6 indirectly activates EGFR.
  EGFR indirectly activates ERK.
  ERK induces expression of CDKN1A.
  PLCB indirectly activates EGFR.
  SRC indirectly activates EGFR.
  GNAS activates ADCY1 group.
  Calcium cation activates PRKCA/PRKCB/PRKCG and CALM.
  CALM activates PPP3C/PPP3R, CAMKK2, CAMK1/CAMK2/CAMK4 and MYLK.
  PPP3C/PPP3R activates NFATC1 group (NFATC1, NFATC2, NFATC3, NFATC4) by dephosphorylation.
  NFATC1 group induces expression of PTGS2, RGS2 and RCAN1.
  CAMK1/CAMK2/CAMK4 activates NOS3.
  NOS3 activates Nitric oxide.
  Nitric oxide activates GUCY1A/GUCY1B.
  GUCY1A/GUCY1B activates 3',5'-Cyclic GMP.
  CAMKK2 activates PRKAA/PRKAB/PRKAG.
  MYLK activates MYL6/MYL9 by phosphorylation.
  NPPA activates NPR1/NPR2.
  NPR1/NPR2 activates 3',5'-Cyclic GMP.
  ACTB_G1 binds MYL6/MYL9.

Orthologs on the map
  myosin-light-chain kinase (MYLK, K00907) [EC 2.7.11.18]: human MYLK4, MYLK, MYLK2, MYLK3
  ADP-ribosyl cyclase 1 (CD38, K01242) [EC 3.2.2.6, 2.4.99.20]: human BST1, CD38
  calmodulin (CALM, K02183): human CALML6, CALML5, CALM1, CALM2, CALM3, CALML3, CALML4; budding yeast CMD1
  classical protein kinase C alpha type (PRKCA, K02677) [EC 2.7.11.13]: human PRKCA, PRKCB, PRKCG; budding yeast PKC1
  GTPase HRas (HRAS, K02833): human HRAS
  elongation factor 2 (EEF2, K03234): human EEF2; budding yeast EFT2, EFT1
  oxytocin receptor (OXTR, K04229): human OXTR
  protein kinase A (PKA, K04345) [EC 2.7.11.11]: human PRKACA, PRKACB, PRKACG, PRKX; budding yeast TPK1, TPK3, TPK2
  serine/threonine-protein phosphatase 2B catalytic subunit (PPP3C, CNA, K04348) [EC 3.1.3.16]: human PPP3CA, PPP3CB, PPP3CC; budding yeast CNA1, CMP2
  epidermal growth factor receptor (EGFR, ERBB1, K04361) [EC 2.7.10.1]: human EGFR
  RAF proto-oncogene serine/threonine-protein kinase (RAF1, K04366) [EC 2.7.11.1]: human RAF1
  mitogen-activated protein kinase kinase 1 (MAP2K1, MEK1, K04368) [EC 2.7.12.2]: human MAP2K1
  mitogen-activated protein kinase kinase 2 (MAP2K2, MEK2, K04369) [EC 2.7.12.2]: human MAP2K2
  mitogen-activated protein kinase 1/3 (ERK, MAPK1_3, K04371) [EC 2.7.11.24]: human MAPK1, MAPK3; budding yeast FUS3, KSS1
  ETS domain-containing protein Elk-1 (ELK1, K04375): human ELK1
  proto-oncogene protein c-fos (FOS, K04379): human FOS
  nuclear factor of activated T-cells, cytoplasmic 1 (NFATC1, NFAT2, K04446): human NFAT5, NFATC1, NFATC2, NFATC3, NFATC4
  transcription factor AP-1 (JUN, K04448): human JUN
  MADS-box transcription enhancer factor 2C (MEF2C, K04454): human MEF2C
  mitogen-activated protein kinase kinase 5 (MAP2K5, MEK5, K04463) [EC 2.7.12.2]: human MAP2K5
  mitogen-activated protein kinase 7 (MAPK7, K04464) [EC 2.7.11.24]: human MAPK7; budding yeast SLT2
  G1/S-specific cyclin-D1 (CCND1, K04503): human CCND1
  Ras homolog gene family, member A (RHOA, K04513): human RHOA; budding yeast RHO1
  Rho-associated protein kinase 1 (ROCK1, K04514) [EC 2.7.11.39]: human ROCK1, ROCK2
  calcium/calmodulin-dependent protein kinase (CaM kinase) II (CAMK2, K04515) [EC 2.7.11.17]: human CAMK2A, CAMK2B, CAMK2D, CAMK2G
  guanine nucleotide-binding protein G(o) subunit alpha (GNAO, G-ALPHA-O, K04534): human GNAO1
  guanine nucleotide-binding protein G(i) subunit alpha (GNAI, K04630): human GNAI1, GNAI2, GNAI3; budding yeast GPA2
  guanine nucleotide-binding protein G(s) subunit alpha (GNAS, K04632): human GNAS
  guanine nucleotide-binding protein G(q) subunit alpha (GNAQ, K04634): human GNAQ
  voltage-dependent calcium channel L type alpha-1C (CACNA1C, CAV1.2, K04850): human CACNA1C
  voltage-dependent calcium channel L type alpha-1D (CACNA1D, CAV1.3, K04851): human CACNA1D
  voltage-dependent calcium channel L type alpha-1F (CACNA1F, CAV1.4, K04853): human CACNA1F
  voltage-dependent calcium channel L type alpha-1S (CACNA1S, CAV1.1, K04857): human CACNA1S
  voltage-dependent calcium channel alpha-2/delta-1 (CACNA2D1, K04858): human CACNA2D1
  voltage-dependent calcium channel alpha-2/delta-2 (CACNA2D2, K04859): human CACNA2D2
  voltage-dependent calcium channel alpha-2/delta-3 (CACNA2D3, K04860): human CACNA2D3
  voltage-dependent calcium channel alpha-2/delta-4 (CACNA2D4, K04861): human CACNA2D4
  voltage-dependent calcium channel beta-1 (CACNB1, K04862): human CACNB1
  voltage-dependent calcium channel beta-2 (CACNB2, K04863): human CACNB2
  voltage-dependent calcium channel beta-3 (CACNB3, K04864): human CACNB3
  voltage-dependent calcium channel beta-4 (CACNB4, K04865): human CACNB4
  voltage-dependent calcium channel gamma-1 (CACNG1, K04866): human CACNG1
  voltage-dependent calcium channel gamma-2 (CACNG2, K04867): human CACNG2
  voltage-dependent calcium channel gamma-3 (CACNG3, K04868): human CACNG3
  voltage-dependent calcium channel gamma-4 (CACNG4, K04869): human CACNG4
  voltage-dependent calcium channel gamma-5 (CACNG5, K04870): human CACNG5
  voltage-dependent calcium channel gamma-6 (CACNG6, K04871): human CACNG6
  voltage-dependent calcium channel gamma-7 (CACNG7, K04872): human CACNG7
  voltage-dependent calcium channel gamma-8 (CACNG8, K04873): human CACNG8
  inositol 1,4,5-triphosphate receptor type 1 (ITPR1, K04958): human ITPR1
  inositol 1,4,5-triphosphate receptor type 2 (ITPR2, K04959): human ITPR2
  inositol 1,4,5-triphosphate receptor type 3 (ITPR3, K04960): human ITPR3
  ryanodine receptor 1 (RYR1, K04961): human RYR1
  ryanodine receptor 2 (RYR2, K04962): human RYR2
  ryanodine receptor 3 (RYR3, K04963): human RYR3
  transient receptor potential cation channel subfamily M member 2 (TRPM2, K04977) [EC 3.6.1.13]: human TRPM2
  potassium inwardly-rectifying channel subfamily J member 2 (KCNJ2, KIR2.1, K04996): human KCNJ2
  potassium inwardly-rectifying channel subfamily J member 3 (KCNJ3, KIR3.1, K04997): human KCNJ3
  potassium inwardly-rectifying channel subfamily J member 4 (KCNJ4, KIR2.3, K04998): human KCNJ4
  potassium inwardly-rectifying channel subfamily J member 5 (KCNJ5, KIR3.4, K04999): human KCNJ5
  potassium inwardly-rectifying channel subfamily J member 6 (KCNJ6, KIR3.2, K05000): human KCNJ6
  potassium inwardly-rectifying channel subfamily J member 9 (KCNJ9, KIR3.3, K05002): human KCNJ9
  potassium inwardly-rectifying channel subfamily J member 12/18 (KCNJ12_18, KIR2.2, K05005): human KCNJ18, KCNJ17, KCNJ12
  potassium inwardly-rectifying channel subfamily J member 14 (KCNJ14, KIR2.4, K05007): human KCNJ14
  oxytocin-neurophysin 1 (OXT, K05243): human OXT
  actin beta/gamma 1 (ACTB_G1, K05692): human ACTB, ACTG1
  tyrosine-protein kinase Src (SRC, K05704) [EC 2.7.10.2]: human SRC
  phosphatidylinositol phospholipase C, beta (PLCB, K05858) [EC 3.1.4.11]: human PLCB1, PLCB2, PLCB3, PLCB4
  calcium/calmodulin-dependent protein kinase IV (CAMK4, K05869) [EC 2.7.11.17]: human CAMK4
  serine/threonine-protein phosphatase 2B regulatory subunit (PPP3R, CNB, K06268): human CHP1, PPP3R1, PPP3R2, CHP2; budding yeast CNB1
  serine/threonine-protein phosphatase PP1 catalytic subunit (PPP1C, K06269) [EC 3.1.3.16]: human PPP1CA, PPP1CB, PPP1CC; budding yeast PPZ2, GLC7, PPZ1, PPQ1
  protein phosphatase 1 regulatory subunit 12A (PPP1R12A, MYPT1, K06270): human PPP1R12A
  cyclin-dependent kinase inhibitor 1A (CDKN1A, P21, K06625): human CDKN1A
  5'-AMP-activated protein kinase, catalytic alpha subunit (PRKAA, AMPK, K07198) [EC 2.7.11.31]: human PRKAA1, PRKAA2
  5'-AMP-activated protein kinase, regulatory beta subunit (PRKAB, K07199): human PRKAB1, PRKAB2
  5'-AMP-activated protein kinase, regulatory gamma subunit (PRKAG, K07200): human PRKAG2, PRKAG3, PRKAG1; budding yeast SNF4
  calcium/calmodulin-dependent protein kinase kinase 2 (CAMKK2, K07359) [EC 2.7.11.17]: human CAMKK2
  GTPase KRas (KRAS, KRAS2, K07827): human KRAS; budding yeast RAS2, RAS1
  GTPase NRas (NRAS, K07828): human NRAS
  adenylate cyclase 1 (ADCY1, K08041) [EC 4.6.1.1]: human ADCY1
  adenylate cyclase 2 (ADCY2, K08042) [EC 4.6.1.1]: human ADCY2
  adenylate cyclase 3 (ADCY3, K08043) [EC 4.6.1.1]: human ADCY3
  adenylate cyclase 4 (ADCY4, K08044) [EC 4.6.1.1]: human ADCY4
  adenylate cyclase 5 (ADCY5, K08045) [EC 4.6.1.1]: human ADCY5
  adenylate cyclase 6 (ADCY6, K08046) [EC 4.6.1.1]: human ADCY6
  adenylate cyclase 7 (ADCY7, K08047) [EC 4.6.1.1]: human ADCY7
  adenylate cyclase 8 (ADCY8, K08048) [EC 4.6.1.1]: human ADCY8
  adenylate cyclase 9 (ADCY9, K08049) [EC 4.6.1.1]: human ADCY9
  elongation factor 2 kinase (EEF2K, K08292) [EC 2.7.11.20]: human EEF2K
  calcium/calmodulin-dependent protein kinase I (CAMK1, K08794) [EC 2.7.11.17]: human CAMK1D, CAMK1G, CAMK1; budding yeast CMK1, CMK2
  prostaglandin-endoperoxide synthase 2 (PTGS2, COX2, K11987) [EC 1.14.99.1]: human PTGS2
  guanylate cyclase soluble subunit alpha (GUCY1A, K12318) [EC 4.6.1.2]: human GUCY1A2, GUCY1A1
  guanylate cyclase soluble subunit beta (GUCY1B, K12319) [EC 4.6.1.2]: human GUCY1B1
  atrial natriuretic peptide receptor 1 (NPR1, ANPRA, K12323) [EC 4.6.1.2]: human NPR1
  atrial natriuretic peptide receptor 2 (NPR2, ANPRB, K12324) [EC 4.6.1.2]: human NPR2
  protein phosphatase 1 regulatory subunit 12B (PPP1R12B, MYPT2, K12329): human PPP1R12B
  natriuretic peptide A (NPPA, K12334): human NPPA
  myosin light chain 6 (MYL6, K12751): human MYL6B, MYL6
  myosin regulatory light chain 9 (MYL9, K12755): human MYL9
  nitric-oxide synthase, endothelial (NOS3, K13242) [EC 1.14.13.39]: human NOS3
  cytosolic phospholipase A2 (PLA2G4, CPLA2, K16342) [EC 3.1.1.4]: human PLA2G4B, PLA2G4E, PLA2G4F, PLA2G4D, PLA2G4A, PLA2G4C, JMJD7-PLA2G4B
  nuclear factor of activated T-cells, cytoplasmic 2 (NFATC2, NFAT1, K17332): human NFATC2
  nuclear factor of activated T-cells, cytoplasmic 3 (NFATC3, NFAT4, K17333): human NFATC3
  nuclear factor of activated T-cells, cytoplasmic 4 (NFATC4, NFAT3, K17334): human NFATC4
  Rho-associated protein kinase 2 (ROCK2, K17388) [EC 2.7.11.39]: human ROCK2
  protein phosphatase 1 regulatory subunit 12C (PPP1R12C, MBS85, K17457): human PPP1R12C
  calcipressin-1 (RCAN1, MCIP1, K17901): human RCAN1
  regulator of G-protein signaling 2 (RGS2, K18154): human RGS2
  classical protein kinase C beta type (PRKCB, K19662) [EC 2.7.11.13]: human PRKCB
  classical protein kinase C gamma type (PRKCG, K19663) [EC 2.7.11.13]: human PRKCG
  phosphatidylinositol-4,5-bisphosphate 3-kinase catalytic subunit gamma (PIK3CG, K21289) [EC 2.7.1.153]: human PIK3CG
  phosphoinositide-3-kinase regulatory subunit 5/6 (PIK3R5_6, K21290): human PIK3R6, PIK3R5

Compounds
  Calcium cation (C00076)
  Diacylglycerol (C00165)
  Arachidonate (C00219)
  Potassium cation (C00238)
  Prostaglandin H2 (C00427)
  Nitric oxide (C00533)
  3',5'-Cyclic AMP (C00575)
  Prostaglandin E2 (C00584)
  Prostaglandin F2alpha (C00639)
  3',5'-Cyclic GMP (C00942)
  D-myo-Inositol 1,4,5-trisphosphate (C01245)
  Cyclic ADP-ribose (C13050)

Related pathways
  Arachidonic acid metabolism (map00590)
  MAPK signaling pathway (map04010)
  Calcium signaling pathway (map04020)
  Cell cycle (map04110)

References
  Devost D et al. Oxytocin receptor signalling. Prog Brain Res 170:167-76 (2008) doi:10.1016/S0079-6123(08)00415-9
  Viero C et al. REVIEW: Oxytocin: Crossing the bridge between basic science and pharmacotherapy. CNS Neurosci Ther 16:e138-56 (2010) doi:10.1111/j.1755-5949.2010.00185.x
  Gutkowska J and Jankowski M. Oxytocin revisited: its role in cardiovascular regulation. J Neuroendocrinol 24:599-608 (2012) doi:10.1111/j.1365-2826.2011.02235.x
  Vrachnis N et al. The oxytocin-oxytocin receptor system and its antagonists as tocolytic agents. Int J Endocrinol 2011:350546 (2011) doi:10.1155/2011/350546
  Tom N and Assinder SJ. Oxytocin in health and disease. Int J Biochem Cell Biol 42:202-5 (2010) doi:10.1016/j.biocel.2009.10.008
  Strakova Z et al. ERK2 mediates oxytocin-stimulated PGE2 synthesis. Am J Physiol 274:E634-41 (1998) PMID:9575824
  Slater DM et al. Prostaglandins and prostanoid receptors in human pregnancy and parturition. J Soc Gynecol Investig 9:118-24 (2002)
  Shmygol A et al. Multiple mechanisms involved in oxytocin-induced modulation of myometrial contractility. Acta Pharmacol Sin 27:827-32 (2006) doi:10.1111/j.1745-7254.2006.00393.x
  Tahara M et al. RhoA/Rho-kinase cascade is involved in oxytocin-induced rat uterine contraction. Endocrinology 143:920-9 (2002) doi:10.1210/endo.143.3.8696
  Slattery MM and Morrison JJ. Preterm delivery. Lancet 360:1489-97 (2002) doi:10.1016/S0140-6736(02)11476-0
  Pont JN et al. Oxytocin-stimulated NFAT transcriptional activation in human myometrial cells. Mol Endocrinol 26:1743-56 (2012) doi:10.1210/me.2012-1057
  Gutkowska J et al. Oxytocin releases atrial natriuretic peptide by combining with oxytocin receptors in the heart. Proc Natl Acad Sci U S A 94:11704-9 (1997) PMID:9326674
  Antunes-Rodrigues J et al. Neuroendocrine control of body fluid metabolism. Physiol Rev 84:169-208 (2004) doi:10.1152/physrev.00017.2003
  Lee ES et al. Oxytocin stimulates glucose uptake in skeletal muscle cells through the calcium-CaMKK-AMPK pathway. Regul Pept 151:71-4 (2008) doi:10.1016/j.regpep.2008.05.001
  Cassoni P et al. Oxytocin inhibits the proliferation of MDA-MB231 human breast-cancer cells via cyclic adenosine monophosphate and protein kinase A. PMID:9219843
  Busnelli M et al. Deciphering the specific role of G(alphai/o) isoforms: functional selective oxytocin ligands and somatostatin SST5 receptor mutants. Biochem Soc Trans 41:166-71 (2013) doi:10.1042/BST20120306
  Reversi A et al. Effects of cholesterol manipulation on the signaling of the human oxytocin receptor. Am J Physiol Regul Integr Comp Physiol 291:R861-9 (2006) doi:10.1152/ajpregu.00333.2006
  Salmina AB et al. CD38/cyclic ADP-ribose system: a new player for oxytocin secretion and regulation of social behaviour. J Neuroendocrinol 22:380-92 (2010) doi:10.1111/j.1365-2826.2010.01970.x
  Higashida H et al. CD38 and its role in oxytocin secretion and social behavior. Horm Behav 61:351-8 (2012) doi:10.1016/j.yhbeh.2011.12.011
  Lopatina O et al. The roles of oxytocin and CD38 in social or parental behaviors. Front Neurosci 6:182 (2012) doi:10.3389/fnins.2012.00182
  Guse AH. Second messenger function and the structure-activity relationship of cyclic adenosine diphosphoribose (cADPR). FEBS J 272:4590-7 (2005) doi:10.1111/j.1742-4658.2005.04863.x
  PubMed ids linked to this entry: 11861513, 12009385, 12433531, 14715914, 16156781, 16787565, 16966388, 18555543, 18655881, 19840865, 20141572, 20626426, 21981277, 22190926, 22227279, 22902539, 23335873, 23356278, 9219843, 9326674, 9575824
